EC 3.1.1.31: 6-phosphogluconolactonase

Reaction catalysed:
- 6-phospho-D-glucono-1,5-lactone + H2O = 6-phospho-D-gluconate + H(+)
Class: Hydrolases (EC 3.-.-.-) > Acting on ester bonds (EC 3.1.-.-) > Carboxylic ester hydrolases (EC 3.1.1.-)
Rhea reactions: 6-phospho-D-glucono-1,5-lactone + H2O = 6-phospho-D-gluconate + H(+) (RHEA:12556)
Pathways recorded on its proteins:
- Carbohydrate degradation; pentose phosphate pathway; D-ribulose 5-phosphate from D-glucose 6-phosphate (oxidative stage) (135)

Swiss-Prot proteins (130 in 117 organisms):
- Aggregatibacter actinomycetemcomitans (Actinobacillus actinomycetemcomitans) (Haemophilus actinomycetemcomitans): pgl (P70715)
- Arabidopsis thaliana (Mouse-ear cress): PGL1 (Q9LMX8), PGL2 (Q8LG70), PGL3 (Q84WW2), PGL4 (Q9FIN1), PGL5 (Q8LEV7)
- Bacillus subtilis (strain 168): pgl (O34499)
- Blochmanniella floridana: pgl (Q7VR81)
- Blochmanniella pennsylvanica (strain BPEN): pgl (Q492W6)
- Borreliella burgdorferi (strain ATCC 35210 / DSM 4680 / CIP 102532 / B31) (Borrelia burgdorferi): pgl (O51240)
- Bos taurus (Bovine): PGLS (Q2TBQ8)
- Buchnera aphidicola subsp. Acyrthosiphon pisum (strain 5A): pgl (B8D985)
- Buchnera aphidicola subsp. Acyrthosiphon pisum (strain APS) (Acyrthosiphon pisum symbiotic bacterium): pgl (P57380)
- Buchnera aphidicola subsp. Acyrthosiphon pisum (strain Tuc7): pgl (B8D7I7)
- Buchnera aphidicola subsp. Baizongia pistaciae (strain Bp): pgl (Q89AK3)
- Buchnera aphidicola subsp. Schizaphis graminum (strain Sg): pgl (Q8K9N9)
- Caenorhabditis elegans: Y57G11C.3 (O18229)
- Caulobacter vibrioides (strain ATCC 19089 / CIP 103742 / CB 15) (Caulobacter crescentus): pgl (Q9A6N1)
- Chlamydia muridarum (strain MoPn / Nigg): pgl (Q9PKK7)
- Chlamydia pneumoniae (Chlamydophila pneumoniae): pgl (Q9Z8U5)
- Chlamydia trachomatis serovar D (strain ATCC VR-885 / DSM 19411 / UW-3/Cx): pgl (O84189)
- Citrobacter koseri (strain ATCC BAA-895 / CDC 4225-83 / SGSC4696): pgl (A8AJ27)
- Cronobacter sakazakii (strain ATCC BAA-894) (Enterobacter sakazakii): pgl (A7MIZ2)
- Dictyostelium discoideum (Social amoeba): pgl (Q54CJ3)
- Drosophila melanogaster (Fruit fly): Pgls (Q9VZ64)
- Enterobacter sp. (strain 638): pgl (A4W8A9)
- Erwinia tasmaniensis (strain DSM 17950 / CFBP 7177 / CIP 109463 / NCPPB 4357 / Et1/99): pgl (B2VBU3)
- Escherichia coli (strain 55989 / EAEC): pgl (B7LB75)
- Escherichia coli (strain ATCC 8739 / DSM 1576 / NBRC 3972 / NCIMB 8545 / WDCM 00012 / Crooks): pgl (B1IXL9)
- Escherichia coli (strain K12 / DH10B): pgl (B1X797)
- Escherichia coli (strain K12 / MC4100 / BW2952): pgl (C4ZXT8)
- Escherichia coli (strain K12): pgl (P52697)
- Escherichia coli (strain SE11): pgl (B6I7S1)
- Escherichia coli (strain SMS-3-5 / SECEC): pgl (B1LM58)
- Escherichia coli (strain UTI89 / UPEC): pgl (Q1REG3)
- Escherichia coli O127:H6 (strain E2348/69 / EPEC): pgl (B7ULP0)
- Escherichia coli O139:H28 (strain E24377A / ETEC): pgl (A7ZJE2)
- Escherichia coli O157:H7: pgl (Q8X926)
- Escherichia coli O157:H7 (strain EC4115 / EHEC): pgl (B5YRG5)
- Escherichia coli O17:K52:H18 (strain UMN026 / ExPEC): pgl (B7NA10)
- Escherichia coli O1:K1 / APEC: pgl (A1A909)
- Escherichia coli O45:K1 (strain S88 / ExPEC): pgl (B7MGM4)
- Escherichia coli O6:H1 (strain CFT073 / ATCC 700928 / UPEC): pgl (Q8FJR2)
- Escherichia coli O6:K15:H31 (strain 536 / UPEC): pgl (Q0TJT3)
- Escherichia coli O7:K1 (strain IAI39 / ExPEC): pgl (B7NNI9)
- Escherichia coli O8 (strain IAI1): pgl (B7M6D0)
- Escherichia coli O81 (strain ED1a): pgl (B7MPQ2)
- Escherichia coli O9:H4 (strain HS): pgl (A7ZY23)
- Escherichia fergusonii (strain ATCC 35469 / DSM 13698 / CCUG 18766 / IAM 14443 / JCM 21226 / LMG 7866 / NBRC 102419 / NCTC 12128 / CDC 0568-73): pgl (B7LJZ2)
- Formosa agariphila (strain DSM 15362 / KCTC 12365 / LMG 23005 / KMM 3901 / M-2Alg 35-1): pgl (T2KMF9)
- Haemophilus influenzae (strain ATCC 51907 / DSM 11121 / KW20 / Rd): pgl (Q57039)
- Helicobacter pylori (strain ATCC 700392 / 26695) (Campylobacter pylori): pgl (O25730)
- Helicobacter pylori (strain J99 / ATCC 700824) (Campylobacter pylori J99): pgl (Q9ZKB1)
- Homo sapiens (Human): PGLS (O95336), H6PD (O95479)
- Klebsiella pneumoniae subsp. pneumoniae (strain ATCC 700721 / MGH 78578): pgl (A6T6J6)
- Klebsiella variicola (strain 342) (Klebsiella pneumoniae): pgl (B5XZA0)
- Mesorhizobium japonicum (strain LMG 29417 / CECT 9101 / MAFF 303099) (Mesorhizobium loti (strain MAFF 303099)): pgl (Q989A3)
- Mus musculus (Mouse): Pgls (Q9CQ60), H6pd (Q8CFX1)
- Mycobacterium bovis (strain ATCC BAA-935 / AF2122/97): pgl (P63339)
- Mycobacterium leprae (strain TN): pgl (Q49700)
- Mycobacterium tuberculosis (strain ATCC 25618 / H37Rv): pgl (P9WQP5)
- Mycobacterium tuberculosis (strain CDC 1551 / Oshkosh): pgl (P9WQP4)
- Neisseria meningitidis serogroup A / serotype 4A (strain DSM 15465 / Z2491): pgl (P63336)
- Neisseria meningitidis serogroup B (strain ATCC BAA-335 / MC58): pgl (P63337)
- Nostoc sp. (strain PCC 7120 / SAG 25.82 / UTEX 2576): pgl (P46016)
- Oryctolagus cuniculus (Rabbit): H6PD (P56201)
- Oryza sativa subsp. indica (Rice): OsI_011697 (A2XI04), OsI_025867 (A2YNH4), OsI_30141 (A2YXS5), OsI_031067 (A2Z3C4)
- Oryza sativa subsp. japonica (Rice): Os03g0416500 (Q75IV7), Os07g0604000 (Q6Z4H0), Os08g0547100 (Q6Z9C3), Os09g0529100 (Q69NG5)
- Pectobacterium atrosepticum (strain SCRI 1043 / ATCC BAA-672) (Erwinia carotovora subsp. atroseptica): pgl (Q6D7C2)
- Pectobacterium carotovorum subsp. carotovorum (strain PC1): pgl (C6DCH7)
- Photorhabdus laumondii subsp. laumondii (strain DSM 15139 / CIP 105565 / TT01) (Photorhabdus luminescens subsp. laumondii): pgl (Q7N6R1)
- Plasmodium falciparum (isolate 3D7): GluPho (Q8IKU0)
- Pseudomonas aeruginosa (strain ATCC 15692 / DSM 22644 / CIP 104116 / JCM 14847 / LMG 12228 / 1C / PRS 101 / PAO1): pgl (Q9X2N2)
- Pseudomonas putida (Arthrobacter siderocapsulatus): pgl (Q9EV79)
- Rattus norvegicus (Rat): Pgls (P85971)
- Rhizobium meliloti (strain 1021) (Ensifer meliloti) (Sinorhizobium meliloti): pgl (Q9Z3S1)
- Saccharomyces cerevisiae (strain ATCC 204508 / S288c) (Baker's yeast): SOL3 (P38858), SOL4 (P53315)
- Saccharomyces cerevisiae (strain AWRI1631) (Baker's yeast): SOL3 (B5VK90)
- Saccharomyces cerevisiae (strain RM11-1a) (Baker's yeast): SOL3 (B3LSS7)
- Saccharomyces cerevisiae (strain YJM789) (Baker's yeast): SOL3 (A6ZT71)
- Salmonella agona (strain SL483): pgl (B5F063)
- Salmonella arizonae (strain ATCC BAA-731 / CDC346-86 / RSK2980): pgl (A9MJH1)
- Salmonella choleraesuis (strain SC-B67): pgl (Q57RH2)
- Salmonella dublin (strain CT_02021853): pgl (B5FP52)
- Salmonella enteritidis PT4 (strain P125109): pgl (B5QX56)
- Salmonella gallinarum (strain 287/91 / NCTC 13346): pgl (B5R752)
- Salmonella heidelberg (strain SL476): pgl (B4TC39)
- Salmonella newport (strain SL254): pgl (B4SZI8)
- Salmonella paratyphi A (strain AKU_12601): pgl (B5BC39)
- Salmonella paratyphi A (strain ATCC 9150 / SARB42): pgl (Q5PG56)
- Salmonella paratyphi B (strain ATCC BAA-1250 / SPB7): pgl (A9MTJ8)
- Salmonella paratyphi C (strain RKS4594): pgl (C0PWX3)
- Salmonella schwarzengrund (strain CVM19633): pgl (B4TQT0)
- Salmonella typhi: pgl (Q8Z8A2)
- Salmonella typhimurium (strain LT2 / SGSC1412 / ATCC 700720): pgl (Q8ZQR4)
- Schizosaccharomyces pombe (strain 972 / ATCC 24843) (Fission yeast): SPCC16C4.10 (O74455)
- Serratia proteamaculans (strain 568): pgl (A8GBC1)
- Shigella boydii serotype 18 (strain CDC 3083-94 / BS512): pgl (B2TVG3)
- Shigella boydii serotype 4 (strain Sb227): pgl (Q324C4)
- Shigella dysenteriae serotype 1 (strain Sd197): pgl (Q32EZ9)
- Shigella flexneri: pgl (Q83LP7)
- Shigella flexneri serotype 5b (strain 8401): pgl (Q0T6J2)
- Shigella sonnei (strain Ss046): pgl (Q3Z422)
- Sodalis glossinidius (strain morsitans): pgl (Q2NUK0)
- Streptomyces coelicolor (strain ATCC BAA-471 / A3(2) / M145): pgl (Q9XAB7)
- Synechocystis sp. (strain ATCC 27184 / PCC 6803 / Kazusa): pgl (P74618)
- Thermotoga maritima (strain ATCC 43589 / DSM 3109 / JCM 10099 / NBRC 100826 / MSB8): pgl (Q9X0N8)
- Treponema pallidum (strain DSM 117211 / Nichols): pgl (O83490)
- Trichophyton mentagrophytes (strain ATCC MYA-4681 / CBS 112371) (Arthroderma benhamiae): ARB_02015 (D4B0N9)
- Xenorhabdus nematophila (strain ATCC 19061 / DSM 3370 / CCUG 14189 / LMG 1036 / NCIMB 9965 / AN6): pgl (Q9RMP7)
- Xylella fastidiosa (strain 9a5c): pgl (Q9PEG5)
- Xylella fastidiosa (strain Temecula1 / ATCC 700964): pgl (Q87EG7)
- Yersinia enterocolitica serotype O:8 / biotype 1B (strain NCTC 13174 / 8081): pgl (A1JS71)
- Yersinia pestis: pgl (Q8ZGX4)
- Yersinia pestis (strain Pestoides F): pgl (A4TNQ8)
- Yersinia pestis bv. Antiqua (strain Antiqua): pgl (Q1C949)
- Yersinia pestis bv. Antiqua (strain Nepal516): pgl (Q1CFQ1)
- Yersinia pseudotuberculosis serotype I (strain IP32953): pgl (Q66D69)
- Yersinia pseudotuberculosis serotype IB (strain PB1/+): pgl (B2K8S8)
- Yersinia pseudotuberculosis serotype O:1b (strain IP 31758): pgl (A7FKN1)
- Yersinia pseudotuberculosis serotype O:3 (strain YPIII): pgl (B1JSS6)
